# Generalized Epilepsy with Febrile Seizures Plus
Organism: Homo sapiens
Source: DisGeNet, disease

Members (8):
1. ADGRV1, GABRD, GABRG2, SCN1A, SCN1B, SCN2A, SCN9A, STX1B